Type: protein
Organism: Homo sapiens

Curated causal relations that act on it:
1. UBE2D2 (Ubiquitin-conjugating enzyme E2 D2) up-regulates the activity of [this protein] by binding.
  Evidence (PMID 18312418; Homo sapiens, HeLa cell): Here, we show that TRIM5alpha functions as a RING-finger-type E3 ubiquitin ligase both in vitro and in vivo and ubiquitinates itself in cooperation with the E2 ubiquitin-conjugating enzyme UbcH5B.
2. TRIM21 (E3 ubiquitin-protein ligase TRIM21) up-regulates the quantity of [this protein] by monoubiquitination.
  Evidence (PMID 18312418; Homo sapiens, HeLa cell): Here, we show that TRIM5alpha functions as a RING-finger-type E3 ubiquitin ligase both in vitro and in vivo and ubiquitinates itself in cooperation with the E2 ubiquitin-conjugating enzyme UbcH5B. Thus, the ubiquitination of TRIM5alpha is catalyzed by itself and Ro52. Unexpectedly, although TRIM5alpha is ubiquitinated, our results have revealed that the proteasome inhibitors MG115 and MG132 do not stabilize it in HeLa cells, suggesting that the ubiquitination of TRIM5alpha does not lead to proteasomal degradation. Importantly, TRIM5alpha is clearly conjugated by a single ubiquitin molecule (monoubiquitination). Our monoubiquitin-fusion assay suggests that monoubiquitination is a signal for TRIM5alpha to translocate from cytoplasmic bodies to the cytoplasm.
3. [this protein] ([this protein]) up-regulates the quantity of [this protein] by monoubiquitination.
  Evidence (PMID 18312418; Homo sapiens, HeLa cell): Here, we show that TRIM5alpha functions as a RING-finger-type E3 ubiquitin ligase both in vitro and in vivo and ubiquitinates itself in cooperation with the E2 ubiquitin-conjugating enzyme UbcH5B. Thus, the ubiquitination of TRIM5alpha is catalyzed by itself and Ro52. Unexpectedly, although TRIM5alpha is ubiquitinated, our results have revealed that the proteasome inhibitors MG115 and MG132 do not stabilize it in HeLa cells, suggesting that the ubiquitination of TRIM5alpha does not lead to proteasomal degradation. Importantly, TRIM5alpha is clearly conjugated by a single ubiquitin molecule (monoubiquitination). Our monoubiquitin-fusion assay suggests that monoubiquitination is a signal for TRIM5alpha to translocate from cytoplasmic bodies to the cytoplasm.
4. Ub:E2 (complex: E2 conjugating enzyme, Ubiquitin) up-regulates the activity of [this protein] by ubiquitination.
  Evidence (PMID 34199813; Homo sapiens): The ubiquitination process is mediated sequentially by three classes of enzymes consisting of a Ub-activating enzyme E1, a Ub-conjugating enzyme E2, and a Ub ligase E3. Ub is first activated by E1 in an adenosine 5′-triphosphate (ATP)-dependent manner t

Regulated entity: TRIM5
Identifier: Q9C035
Protein name: Tripartite motif-containing protein 5